PRKAR1A (protein kinase, cAMP-dependent, regulatory, type I, alpha (tissue specific extinguisher 1))
Signalling relations curated in SPIKE. Organism: Homo sapiens.

Member of: PKA regulatory subunit [cytosol] (family)
Interacts with: AKAP1 (Y2H) [PMID 9065479, 10764601]; UBE2M (Y2H) [PMID 17145710, 17353931]; MCRS1 (Y2H) [PMID 17145710, 17353931]; PYCARD (IP) [PMID 16189514]; PRKACA (Y2H) [PMID 17145710, 17353931]; WNK1 (Y2H) [PMID 20936779]; NPRL2 (Y2H) [PMID 17145710, 17353931]; FHL2 (IP) [PMID 16713569]; EGFR [PMID 9050991]; NUAK1 (Y2H) [PMID 17145710, 17353931]; PLEKHF2 (IP) [PMID 16189514]; PRPF40A (IP) [PMID 15231748, 16713569]; AKAP19 (Y2H) [PMID 16189514]; AKAP10 (IP) [PMID 16189514]; SMAD2 (Y2H) [PMID 15231748]; GABARAPL1 [PMID 20562859]; GRB2 (IP) [PMID 9050991, 16189514]; RFC2 (Y2H) [PMID 17145710]